SNX5: pathway-derived functional interactions
Reactome functional interaction network. Organism: Homo sapiens.

- SNX5 is acted on by [expression control] BCL3, E2F1, IRF3, JUN, MAX, MYC, SREBF1, YY1.